NIPAL4 (Homo sapiens): relations recorded in Comparative Toxicogenomics Database
Gene-to-gene relations here were derived automatically, often by joining two papers through a shared chemical. They need not mean that one gene acts on the other.

NIPAL4 is affected by 1-Hydroxypyrene [PMID 21854004]; 2,3,7,8-tetrachlorodibenzodioxine [PMID 23152189, 33387578]; BKM120 [PMID 36139627]; CGP 52608 [PMID 28238834]; N(alpha)-methyl-L-tryptophan [PMID 31054353]; S-(1,2-dichlorovinyl)-L-cysteine [PMID 35811015]; aldehyde [PMID 25014914]; aristolochic acid A [PMID 33212167]; benzo[a]pyrene [PMID 27901495]; beta-naphthoflavone [PMID 32858204]; butanal [PMID 26079696]; cisplatin [PMID 27392435]; doxorubicin [PMID 29803840]; folic acid [PMID 24657277]; genistein [PMID 16705744]; lipopolysaccharide [PMID 35811015]; methotrexate [PMID 24657277]; nickel atom [PMID 23195993]; pentanal [PMID 26079696]; potassium chromate [PMID 22714537]; propanal [PMID 26079696]; sotorasib [PMID 36139627]; temozolomide [PMID 31758290]; trametinib [PMID 36139627]; triclosan [PMID 29596926, 30510588].
NIPAL4 is affected by valproic acid [PMID 29154799].
NIPAL4 is in a complex with RORA.